C-C chemokine receptor type 8
KEGG ortholog K04183
Symbol: CCR8, CDw198

Pathways
  Cytokine-cytokine receptor interaction (map04060)
  Viral protein interaction with cytokine and cytokine receptor (map04061)
  Chemokine signaling pathway (map04062)
  Kaposi sarcoma-associated herpesvirus infection (map05167)
  Viral carcinogenesis (map05203)

Functional classification
  KEGG Orthology (KO) > Brite Hierarchies > Protein families: signaling and cellular processes > G protein-coupled receptors
  KEGG Orthology (KO) > Brite Hierarchies > Protein families: signaling and cellular processes > Cytokine receptors
  KEGG Orthology (KO) > Brite Hierarchies > Protein families: signaling and cellular processes > CD molecules
  G protein-coupled receptors > Rhodopsin family > Chemokine > CC Chemokine
  Cytokine receptors > Chemokine receptors > CC Chemokine
  CD molecules > Proteins

Genes in model organisms
  Homo sapiens (human): CCR8
  Mus musculus (house mouse): Ccr8
  Rattus norvegicus (rat): Ccr8

Cross-references
  GO: 0016493

References
  Zaballos A et al. Molecular cloning and RNA expression of two new human chemokine receptor-like genes. Biochem Biophys Res Commun 227:846-53 (1996) PMID:8886020
